ATP1A2 (ATPase, Na+/K+ transporting, alpha 2 polypeptide)
Signalling relations curated in SPIKE. Organism: Homo sapiens.

- Upstream: MIR122 inhibits (-) ATP1A2. Luciferase activity assay [Tsai 2009, PMID 19296470]